Caption: Schematic diagram showing the intracellular signaling pathway by which angiotensin type-2 receptors (AT2Rs) and dopamine -1 receptors (D1Rs) interact in the control of Na+ transport. D1Rs activate adenylyl cyclase (AC) generating intracellular cyclic AMP (cAMP), which acts via protein kinase A (PKA) to induce translocation of intracellular AT2Rs across a microtubule network to the plasma membrane. AT2R translocation is required for D1R- induced natriuresis.
Paper: AT2 RECEPTORS: BENEFICIAL COUNTER-REGULATORY ROLE IN CARDIOVASCULAR AND RENAL FUNCTION. Shetal H. Padia, et al. Pflugers Arch. ;465(1):99-110. PMC3548020, F10
Pathway figure: Schematic diagram showing the intracellular signaling pathway by which angiotensin type-2 receptors (AT2Rs) and dopamine -1 receptors (D1Rs) interact in the control of Na+ transport
